Pathway: AMP biosynthesis via de novo pathway
Organism: Mycobacterium sp. (strain KMS)

Class: Purine metabolism

Sub-pathway: AMP from IMP
Step 1 of 2: Adenylosuccinate synthetase, gene purA (Mkms_0526), UniProt A1UA84, EC 6.3.4.4
  IMP + L-aspartate + GTP = N(6)-(1,2-dicarboxyethyl)-AMP + GDP + phosphate + 2 H(+) [RHEA:15753]
  Cofactors: Mg(2+)
  Location: Cytoplasm
  Function: Plays an important role in the de novo pathway of purine nucleotide biosynthesis. Catalyzes the first committed step in the biosynthesis of AMP from IMP.
  Evidence for the pathway: by sequence model
